Organism: Homo sapiens
Source: CORUM
Cell line: HEK 293T cells, LPA1/2 double knock-out mouse embryonic fibroblasts
Purification: coimmunoprecipitation; fluorescence microscopy
Reference: PMID 19293149

Subunits (2):
- SIVA1 (SIVA1 apoptosis inducing factor): Apoptosis regulatory protein Siva
- S1PR4 (sphingosine-1-phosphate receptor 4): Sphingosine 1-phosphate receptor 4

Complex: SIVA1-S1PR4 complex
Siva-1 colocalized with LPA2 and S1P4 but not S1P1 in the cytosol in LPA1/2 DKO MEFs (double knock-out mouse embryonic fibroblasts).
Synonyms: SIVA1-S1P4 complex
Functions: G protein-coupled receptor signaling pathway
